Subunit: PCDHGA3
Organism: Homo sapiens

Complexes listed under this subunit:
Pcdha7-Pcdhga3 complex: PCDHA7, PCDHGA3 [Compleat; PMID 15347688]
Pcdhga1-Pcdhga3 complex: PCDHA4, PCDHGA3 [Compleat; PMID 15347688]